A KEGG ortholog group

[Diseases]
Autism (H02111)

[Functional classification]
KEGG Orthology (KO) > Brite Hierarchies > Protein families: signaling and cellular processes > Domain-containing proteins not elsewhere classified
Domain-containing proteins not elsewhere classified > Other domain-containing proteins > Patched domain-containing proteins

Name of this ortholog: patched domain-containing protein
KEGG ortholog K24682
Symbol: PTCHD

[Genes in model organisms]
Homo sapiens (human): PTCHD1, PTCHD3, PTCHD4
Mus musculus (house mouse): Ptchd1, Ptchd4, Ptchd3
Drosophila melanogaster (fruit fly): Ptr
Caenorhabditis elegans (nematode): ptr-2
Rattus norvegicus (rat): Ptchd4, Ptchd1, Ptchd3
Danio rerio (zebrafish): ptchd3b, ptchd3a, ptchd1, ptchd4, ptchd3l

[References]
Noor A et al. Disruption at the PTCHD1 Locus on Xp22.11 in Autism spectrum disorder and intellectual disability. Sci Transl Med 2:49ra68 (2010) doi:10.1126/scitranslmed.3001267
Fan J et al. Male germ cell-specific expression of a novel Patched-domain containing gene Ptchd3. Biochem Biophys Res Commun 363:757-61 (2007) doi:10.1016/j.bbrc.2007.09.047
Chung JH et al. A PTCH1 homolog transcriptionally activated by p53 suppresses Hedgehog signaling. J Biol Chem 289:33020-31 (2014) doi:10.1074/jbc.M114.597203
